Capsule polysaccharide biosynthesis in Staphylococcus aureus (strain MSSA476)

Class: Capsule biogenesis

Member: Capsular polysaccharide biosynthesis protein CapA, gene capA (SAS2550), UniProt Q6G610
  Location: Cell membrane; Multi-pass membrane protein
  Function: Required for the biosynthesis of type 1 capsular polysaccharide.
